CHIR-98014
Type: chemical
Organism: Homo sapiens
Identifier: CID:53396311

Targets:
1. CHIR-98014 (chemical) down-regulates GSK3A by chemical inhibition. Other
2. CHIR-98014 (chemical) down-regulates GSK3B by chemical inhibition. Other